Organism: Homo sapiens

Subunits:
Breast cancer type 1 susceptibility protein (BRCA1, UniProt P38398), EC 6.3.2.-. E3 ubiquitin-protein ligase that specifically mediates the formation of 'Lys-6'-linked polyubiquitin chains and plays a central role in DNA repair by facilitating cellular responses to DNA damage. It is unclear whether it also mediates the formation of other types of polyubiquitin chains. The E3 ubiquitin-protein ligase activity is required for its tumor suppressor function. The BRCA1-BARD1 heterodimer coordinates a diverse range of cellular pathways such as DNA damage repair, ubiquitination and transcriptional regulation to maintain genomic stability. Regulates centrosomal microtubule nucleation. Required for normal cell cycle progression from G2 to mitosis. Required for appropriate cell cycle arrests after ionizing irradiation in both the S-phase and the G2 phase of the cell cycle. Involved in transcriptional regulation of P21 in response to DNA damage. Required for FANCD2 targeting to sites of DNA damage. May function as a transcriptional regulator. Inhibits lipid synthesis by binding to inactive phosphorylated ACACA and preventing its dephosphorylation. Contributes to homologous recombination repair (HRR) via its direct interaction with PALB2, fine-tunes recombinational repair partly through its modulatory role in the PALB2-dependent loading of BRCA2-RAD51 repair machinery at DNA breaks. Component of the BRCA1-RBBP8 complex which regulates CHEK1 activation and controls cell cycle G2/M checkpoints on DNA damage via BRCA1-mediated ubiquitination of RBBP8.
DNA-directed RNA polymerase II subunit RPB1 (POLR2A, UniProt P24928), EC 2.7.7.6; 2.7.7.48. DNA-dependent RNA polymerase catalyzes the transcription of DNA into RNA using the four ribonucleoside triphosphates as substrates. Largest and catalytic component of RNA polymerase II which synthesizes mRNA precursors and many functional non-coding RNAs. Forms the polymerase active center together with the second largest subunit. Pol II is the central component of the basal RNA polymerase II transcription machinery. It is composed of mobile elements that move relative to each other. RPB1 is part of the core element with the central large cleft, the clamp element that moves to open and close the cleft and the jaws that are thought to grab the incoming DNA template. At the start of transcription, a single stranded DNA template strand of the promoter is positioned within the central active site cleft of Pol II. A bridging helix emanates from RPB1 and crosses the cleft near the catalytic site and is thought to promote translocation of Pol II by acting as a ratchet that moves the RNA-DNA hybrid through the active site by switching from straight to bent conformations at each step of nucleotide addition. During transcription elongation, Pol II moves on the template as the transcript elongates. Elongation is influenced by the phosphorylation status of the C-terminal domain (CTD) of Pol II largest subunit (RPB1), which serves as a platform for assembly of factors that regulate transcription initiation, elongation, termination and mRNA processing. Acts as a RNA-dependent RNA polymerase when associated with small delta antigen of Hepatitis delta virus, acting both as a replicate and transcriptase for the viral RNA circular genome.
DNA-directed RNA polymerase II subunit RPB2 (POLR2B, UniProt P30876), EC 2.7.7.6. DNA-dependent RNA polymerase catalyzes the transcription of DNA into RNA using the four ribonucleoside triphosphates as substrates. Second largest component of RNA polymerase II which synthesizes mRNA precursors and many functional non-coding RNAs. Proposed to contribute to the polymerase catalytic activity and forms the polymerase active center together with the largest subunit. Pol II is the central component of the basal RNA polymerase II transcription machinery. It is composed of mobile elements that move relative to each other. RPB2 is part of the core element with the central large cleft, the clamp element that moves to open and close the cleft and the jaws that are thought to grab the incoming DNA template (By similarity).
DNA-directed RNA polymerase II subunit RPB3 (POLR2C, UniProt P19387). DNA-dependent RNA polymerase catalyzes the transcription of DNA into RNA using the four ribonucleoside triphosphates as substrates. Component of RNA polymerase II which synthesizes mRNA precursors and many functional non-coding RNAs. Pol II is the central component of the basal RNA polymerase II transcription machinery. It is composed of mobile elements that move relative to each other. RPB3 is part of the core element with the central large cleft and the clamp element that moves to open and close the cleft (By similarity).
DNA-directed RNA polymerase II subunit RPB4 (POLR2D, UniProt O15514). DNA-dependent RNA polymerase catalyzes the transcription of DNA into RNA using the four ribonucleoside triphosphates as substrates. Component of RNA polymerase II which synthesizes mRNA precursors and many functional non-coding RNAs. Pol II is the central component of the basal RNA polymerase II transcription machinery. It is composed of mobile elements that move relative to each other. RPB4 is part of a subcomplex with RPB7 that binds to a pocket formed by RPB1, RPB2 and RPB6 at the base of the clamp element. The RBP4-RPB7 subcomplex seems to lock the clamp via RPB7 in the closed conformation thus preventing double stranded DNA to enter the active site cleft. The RPB4-RPB7 subcomplex binds single-stranded DNA and RNA (By similarity).
DNA-directed RNA polymerases I, II, and III subunit RPABC1 (POLR2E, UniProt P19388). DNA-dependent RNA polymerase catalyzes the transcription of DNA into RNA using the four ribonucleoside triphosphates as substrates. Common component of RNA polymerases I, II and III which synthesize ribosomal RNA precursors, mRNA precursors and many functional non-coding RNAs, and small RNAs, such as 5S rRNA and tRNAs, respectively. Pol II is the central component of the basal RNA polymerase II transcription machinery. Pols are composed of mobile elements that move relative to each other. In Pol II, POLR2E/RPB5 is part of the lower jaw surrounding the central large cleft and thought to grab the incoming DNA template. Seems to be the major component in this process (By similarity).
DNA-directed RNA polymerases I, II, and III subunit RPABC2 (POLR2F, UniProt P61218). DNA-dependent RNA polymerase catalyzes the transcription of DNA into RNA using the four ribonucleoside triphosphates as substrates. Common component of RNA polymerases I, II, and III which synthesize ribosomal RNA precursors, mRNA precursors and many functional non-coding RNAs, and small RNAs, such as 5S rRNA and tRNAs, respectively. Pol II is the central component of the basal RNA polymerase II transcription machinery. Pols are composed of mobile elements that move relative to each other. In Pol II, POLR2F/RPB6 is part of the clamp element and togther with parts of RPB1 and RPB2 forms a pocket to which the RPB4-RPB7 subcomplex binds (By similarity).
DNA-directed RNA polymerase II subunit RPB7 (POLR2G, UniProt P62487). DNA-dependent RNA polymerase catalyzes the transcription of DNA into RNA using the four ribonucleoside triphosphates as substrates. Component of RNA polymerase II which synthesizes mRNA precursors and many functional non-coding RNAs. Pol II is the central component of the basal RNA polymerase II transcription machinery. It is composed of mobile elements that move relative to each other. RPB7 is part of a subcomplex with RPB4 that binds to a pocket formed by RPB1, RPB2 and RPB6 at the base of the clamp element. The RBP4-RPB7 subcomplex seems to lock the clamp via RPB7 in the closed conformation thus preventing double stranded DNA to enter the active site cleft. The RPB4-RPB7 subcomplex binds single-stranded DNA and RNA (By similarity). Binds RNA.
DNA-directed RNA polymerases I, II, and III subunit RPABC3 (POLR2H, UniProt P52434). DNA-dependent RNA polymerase catalyzes the transcription of DNA into RNA using the four ribonucleoside triphosphates as substrates. Common component of RNA polymerases I, II and III which synthesize ribosomal RNA precursors, mRNA precursors and many functional non-coding RNAs, and small RNAs, such as 5S rRNA and tRNAs, respectively.
DNA-directed RNA polymerase II subunit RPB9 (POLR2I, UniProt P36954). DNA-dependent RNA polymerase catalyzes the transcription of DNA into RNA using the four ribonucleoside triphosphates as substrates. Component of RNA polymerase II which synthesizes mRNA precursors and many functional non-coding RNAs. Pol II is the central component of the basal RNA polymerase II transcription machinery. It is composed of mobile elements that move relative to each other. RPB9 is part of the upper jaw surrounding the central large cleft and thought to grab the incoming DNA template (By similarity).
DNA-directed RNA polymerase II subunit RPB11-a (POLR2J, UniProt P52435). DNA-dependent RNA polymerase catalyzes the transcription of DNA into RNA using the four ribonucleoside triphosphates as substrates. Component of RNA polymerase II which synthesizes mRNA precursors and many functional non-coding RNAs. Pol II is the central component of the basal RNA polymerase II transcription machinery. It is composed of mobile elements that move relative to each other. RPB11 is part of the core element with the central large cleft (By similarity).
DNA-directed RNA polymerases I, II, and III subunit RPABC4 (POLR2K, UniProt P53803). DNA-dependent RNA polymerase catalyzes the transcription of DNA into RNA using the four ribonucleoside triphosphates as substrates. Common component of RNA polymerases I, II and III which synthesize ribosomal RNA precursors, mRNA precursors and many functional non-coding RNAs, and a small RNAs, such as 5S rRNA and tRNAs, respectively.
DNA-directed RNA polymerases I, II, and III subunit RPABC5 (POLR2L, UniProt P62875). DNA-dependent RNA polymerase catalyzes the transcription of DNA into RNA using the four ribonucleoside triphosphates as substrates. Common component of RNA polymerases I, II and III which synthesize ribosomal RNA precursors, mRNA precursors and many functional non-coding RNAs, and a small RNAs, such as 5S rRNA and tRNAs, respectively. Pol II is the central component of the basal RNA polymerase II transcription machinery. Pols are composed of mobile elements that move relative to each other. In Pol II, POLR2L/RBP10 is part of the core element with the central large cleft (By similarity).

Enzyme or complex: BRCA1-core RNA polymerase II complex